ISCA2: pathway-derived functional interactions
Reactome functional interaction network. Organism: Homo sapiens.

ISCA2 is acted on by [activation] HSCB.
ISCA2 is acted on by [catalysis, shared input] FXN.
ISCA2 is functionally linked, without direction, to [same complex] ISCA1.
ISCA2 is functionally linked, without direction, to [shared input] GLRX5, ISCU, LYRM4, NFS1, SDHAF1, SDHAF3, SDHB.